Organism: Halalkalibacterium halodurans (strain ATCC BAA-125 / DSM 18197 / FERM 7344 / JCM 9153 / C-125) (Bacillus halodurans)

Member: Phosphate acyltransferase, gene plsX (BH2493), UniProt Q9KA01, EC 2.3.1.274
  a fatty acyl-[ACP] + phosphate = an acyl phosphate + holo-[ACP] [RHEA:42292]
  Location: Cytoplasm
  Function: Catalyzes the reversible formation of acyl-phosphate (acyl-PO(4)) from acyl-[acyl-carrier-protein] (acyl-ACP). This enzyme utilizes acyl-ACP as fatty acyl donor, but not acyl-CoA.
  Evidence for the pathway: by sequence model
Member: Glycerol-3-phosphate acyltransferase, gene plsY (BH1639), UniProt Q9KCD3, EC 2.3.1.275
  an acyl phosphate + sn-glycerol 3-phosphate = a 1-acyl-sn-glycero-3-phosphate + phosphate [RHEA:34075]
  Location: Cell membrane; Multi-pass membrane protein
  Function: Catalyzes the transfer of an acyl group from acyl-phosphate (acyl-PO(4)) to glycerol-3-phosphate (G3P) to form lysophosphatidic acid (LPA). This enzyme utilizes acyl-phosphate as fatty acyl donor, but not acyl-CoA or acyl-ACP.
  Evidence for the pathway: by sequence model

Pathway: phospholipid metabolism (lipid metabolism) in Halalkalibacterium halodurans (strain ATCC BAA-125 / DSM 18197 / FERM 7344 / JCM 9153 / C-125) (Bacillus halodurans).
